Organism: Prochlorococcus marinus (strain MIT 9313)

Sub-pathway: L-seryl-tRNA(Sec) from L-serine and tRNA(Sec)
Step 1 of 1: Serine--tRNA ligase, gene serS (PMT_1374), UniProt Q7V608, EC 6.1.1.11
  tRNA(Ser) + L-serine + ATP = L-seryl-tRNA(Ser) + AMP + diphosphate + H(+) [RHEA:12292]
  tRNA(Sec) + L-serine + ATP = L-seryl-tRNA(Sec) + AMP + diphosphate + H(+) [RHEA:42580]
  Location: Cytoplasm
  Evidence for the pathway: by sequence model

Pathway: selenocysteinyl-tRNA(Sec) biosynthesis (aminoacyl-trna biosynthesis) in Prochlorococcus marinus (strain MIT 9313).
